Sodium sulfate Drug Metabolism Action Pathway (PW146160)

Organism: Homo sapiens
Category: Drug Action

Compounds and other labels in the diagram:
Sodium; Sulfate